Organism: Mycolicibacterium gilvum (strain PYR-GCK) (Mycobacterium gilvum (strain PYR-GCK))

Sub-pathway: 5-aminolevulinate from L-glutamyl-tRNA(Glu)
Step 1 of 2: Glutamyl-tRNA reductase, gene hemA (Mflv_0067), UniProt A4T341, EC 1.2.1.70
  (S)-4-amino-5-oxopentanoate + tRNA(Glu) + NADP(+) = L-glutamyl-tRNA(Glu) + NADPH + H(+) [RHEA:12344]
  Function: Catalyzes the NADPH-dependent reduction of glutamyl-tRNA(Glu) to glutamate 1-semialdehyde (GSA).
  Evidence for the pathway: by sequence model
Step 2 of 2: Glutamate-1-semialdehyde 2,1-aminomutase, gene hemL (Mflv_0054), UniProt A4T358, EC 5.4.3.8
  (S)-4-amino-5-oxopentanoate = 5-aminolevulinate [RHEA:14265]
  Cofactors: pyridoxal 5'-phosphate
  Location: Cytoplasm
  Evidence for the pathway: by sequence model

Sub-pathway: coproporphyrinogen-III from 5-aminolevulinate
Step 2 of 4: Porphobilinogen deaminase, gene hemC (Mflv_0066), UniProt A4T340, EC 2.5.1.61
  4 porphobilinogen + H2O = hydroxymethylbilane + 4 NH4(+) [RHEA:13185]
  Cofactors: dipyrromethane
  Evidence for the pathway: by sequence model
Step 4 of 4: Uroporphyrinogen decarboxylase, gene hemE (Mflv_3919), UniProt A4TCS1, EC 4.1.1.37
  uroporphyrinogen III + 4 H(+) = coproporphyrinogen III + 4 CO2 [RHEA:19865]
  Location: Cytoplasm
  Evidence for the pathway: by sequence model

Pathway: protoporphyrin-IX biosynthesis (porphyrin-containing compound metabolism) in Mycolicibacterium gilvum (strain PYR-GCK) (Mycobacterium gilvum (strain PYR-GCK)).
